Glucose-6-phosphate isomerase (GPI, UniProt P06744)

Organism: Homo sapiens
EC: 5.3.1.9
Copies in the complex: 2

Reactions catalysed:
Fructose 6-phosphate <=> Glucose 6-phosphate
β-D-Glucose 6-phosphate <=> Glucose 6-phosphate
β-D-Glucose 6-phosphate <=> Fructose 6-phosphate
β-D-Fructose 6-phosphate <=> Glucose 6-phosphate

Function:
Besides it's role as a glycolytic enzyme, mammalian GPI can function as a tumor-secreted cytokine and an angiogenic factor (AMF) that stimulates endothelial cell motility. GPI is also a neurotrophic factor (Neuroleukin) for spinal and sensory neurons.